# PDE6C(dimer)-PDE6H complex
Organism: Bos taurus
Source: CORUM 5.0

Subunits:
1. PDE6C
2. PDE6H